Proposed hopanoid biosynthetic pathway
Identification and characterization of Rhodopseudomonas palustris TIE-1 hopanoid biosynthesis mutants. Paula V. Welander, et al. Geobiology. ;10(2):163-177. PMC3553210, Figure 2

Proposed hopanoid biosynthetic pathway. Solid arrows indicate steps for which we have genetic data and broken arrows are proposed reactions. Boxed hopanoids represent the end products produced by R. palustris. Roman numerals correspond to peaks in , , and .
